TAF1L (TAF1 RNA polymerase II, TATA box binding protein (TBP)-associated factor, 210kDa-like)
Signalling relations curated in SPIKE. Organism: Homo sapiens.

Interacts with: TBP (IP) [PMID 16713569]; PSTPIP1 (Y2H) [PMID 17145710]